MNXR203696: reaction in the MetaNetX namespace

Reaction: 2-oxoglutarate (MNXM1368744) + okaramine A (MNXM1412210) + O2 (MNXM735438) = CO2 (MNXM13) + okaramine E (MNXM1412211) + succinate (MNXM25)
Mass and charge balanced.

The same reaction in each source database:
- Rhea 83275: okaramine A + 2-oxoglutarate + O2 = okaramine E + succinate + CO2
